MNXR180615: R_Bc16

Reaction: L-leucine (MNXM1106761) = L-Leucine_biomass (MNXM527781)
Not balanced or not checked.
Compounds:
- L-leucine (MNXM1106761; chebi:57427), C6H13NO2, charge 0, SMILES CC(C)C[C@H]([NH3+])C(=O)[O-]
- L-Leucine_biomass (MNXM527781; seedM:cpd29808)

The same reaction in each source database:
- ModelSEED rxn34283 (R_Bc16): L-Leucine = L-Leucine_biomass
